Causal activity model. Organism: Mus musculus.

1. protein binding, enabled by Rnf170 [physical interaction: PMID 31076723]
   occurs in: macrophage [PMID 31076723]

2. protein binding, enabled by Tlr3 [physical interaction: PMID 31076723]
   occurs in: macrophage [PMID 31076723]

3. activity of Rnf170 [mutant phenotype: PMID 31076723]
   is causally upstream of or within innate immune response [mutant phenotype: PMID 31076723]

4. activity of Rnf170 [direct assay: PMID 31076723]
   is causally upstream of or within proteasome-mediated ubiquitin-dependent protein catabolic process [direct assay: PMID 31076723]

5. activity of Rnf170 [direct assay: PMID 31076723]
   is causally upstream of or within protein polyubiquitination [direct assay: PMID 31076723]

Gene products: Rnf170, Tlr3

Model: Rnf170 mouse PMID:31076723